Sftpb: innate immunity interactions
Curated in InnateDB. Organism: Mus musculus.

Nfatc3 transcriptionally up-regulates Sftpb (transcriptional regulation; Sftpb DNA). chromatin immunoprecipitation assay, epithelial cell of lung, lung, PMID 16998587